Organism: Homo sapiens
Source: DIANA-TarBase

Experimentally supported targets (43):
HECTD4, LRIG3, ADCY6, GLB1, RFC1, SPTLC2, CSDE1, BPTF, RANBP10, SNAP29, PJA2, RABL3, PEG10, IDS, SUZ12, CD300A, STX12, GNPDA2, USP25, KLHL8, ATP2A2, GLO1, CHCHD7, UQCRFS1, IP6K1,
PTPRJ, CAND1, CACUL1, HSPA9, TFPI2, LGALS8, CSGALNACT2, MIER1, TMEM70, PALLD, TMEM107, RNF20, GDI1, SLK, MIB1, RALGAPA2, VEGFA, MGP

microRNA: hsa-miR-34b-3p
